hsa-miR-6720-5p
Homo sapiens, miRTarBase

Content: experimentally tested microRNA to target interactions; genes are those of the organism named

Weak evidence from HITS-CLIP, PMID 19536157 (33):
MTRF1L MRPS16 GPR146 GPT2 TOP2B TERF1 DTX1 ZNF394 RNF125 SSTR3 BTN3A2 MRPL45 HRNR TTLL11 CRCP AGPAT4 ZNRF1 MYO5C TMEFF2 NUDT16 SNRPD3 MRGPRF SHE PARD3B PIANP
WWC2 GAB2 XKR7 USF3 VMA12 TNFRSF8 MGAT5B SH3D19

Weak evidence from HITS-CLIP, PMID 21572407 (1):
- PCDH7 (protocadherin 7)

Weak evidence from HITS-CLIP, PMID 23313552 (65):
- AFF3 (ALF transcription elongation factor 3)
- AGMAT (agmatinase (putative))
- ALDH1B1 (aldehyde dehydrogenase 1 family member B1)
- ATG9A (autophagy related 9A)
- ATL2 (atlastin GTPase 2)
- C3orf70 (chromosome 3 open reading frame 70)
- C5AR2 (complement C5a receptor 2)
- CCDC198 (coiled-coil domain containing 198)
- CCDC80 (coiled-coil domain containing 80)
- CCL5 (C-C motif chemokine ligand 5)
- CDC73 (cell division cycle 73)
- CENPL (centromere protein L)
- CFAP97D1 (CFAP97 domain containing 1)
- CHRFAM7A (CHRNA7 (exons 5-10) and FAM7A (exons A-E) fusion)
- CHST6 (carbohydrate sulfotransferase 6)
- DAND5 (DAN domain BMP antagonist family member 5)
- DDX19B (DEAD-box helicase 19B)
- DNA2 (DNA replication helicase/nuclease 2)
- DOCK7 (dedicator of cytokinesis 7)
- EXOSC2 (exosome component 2)
- FAHD1 (FAH domain containing oxaloacetate decarboxylase 1)
- FAM234B (family with sequence similarity 234 member B)
- GINM1 (glycosylated integral membrane protein 1)
- GLG1 (golgi glycoprotein 1)
- H2AC11 (H2A clustered histone 11)
- HERPUD2 (HERPUD family member 2)
- HMX3 (H6 family homeobox 3)
- HPSE (heparanase)
- ITPRIPL2 (ITPRIP like 2)
- LAX1 (lymphocyte transmembrane adaptor 1)
- LYZ (lysozyme)
- MCF2L2 (MCF.2 cell line derived transforming sequence-like 2)
- MCTS1 (MCTS1 re-initiation and release factor)
- MRPS21 (mitochondrial ribosomal protein S21)
- MYPN (myopalladin)
- NARF (nuclear prelamin A recognition factor)
- NLRP9 (NLR family pyrin domain containing 9)
- NR2F6 (nuclear receptor subfamily 2 group F member 6)
- PDK3 (pyruvate dehydrogenase kinase 3)
- PLXNA3 (plexin A3)
- PPIL4 (peptidylprolyl isomerase like 4)
- PPIL6 (peptidylprolyl isomerase like 6)
- RBM12B (RNA binding motif protein 12B)
- RBM23 (RNA binding motif protein 23)
- RPP25 (ribonuclease P/MRP subunit p25)
- RPS19 (ribosomal protein S19)
- RTL8C (retrotransposon Gag like 8C)
- SCARF1 (scavenger receptor class F member 1)
- SGTB (small glutamine rich tetratricopeptide repeat co-chaperone beta)
- SIX4 (SIX homeobox 4)
- SLC35A3 (solute carrier family 35 member A3)
- STK4 (serine/threonine kinase 4)
- TBXA2R (thromboxane A2 receptor)
- TIPIN (TIMELESS interacting protein)
- TK1 (thymidine kinase 1)
- TMEM184C (transmembrane protein 184C)
- TNFRSF13C (TNF receptor superfamily member 13C)
- TPGS1 (tubulin polyglutamylase complex subunit 1)
- TUFT1 (tuftelin 1)
- TVP23C (trans-golgi network vesicle protein 23 homolog C)
- UBXN2A (UBX domain protein 2A)
- ZNF101 (zinc finger protein 101)
- ZNF383 (zinc finger protein 383)
- ZNF749 (zinc finger protein 749)
- ZYG11A (zyg-11 family member A, cell cycle regulator)

Weak evidence from HITS-CLIP, PMID 23706177 (21):
A1BG CA5B CA6 DNAJC28 EIF4EBP1 LIX1L MDM2 MED28 MIGA1 PRXL2C PSMD9 RAB11FIP1 RBM28 RPL12 SLC33A1 SUSD5 TIMM10B TMCO1 TRMO XIAP ZNF292

Weak evidence from HITS-CLIP, PMID 23824327 (135):
- EHD4 (EH domain containing 4)
- POLQ (DNA polymerase theta)
- SEC63 (SEC63 protein translocation regulator)
- CHAF1B (chromatin assembly factor 1 subunit B)
- S1PR2 (sphingosine-1-phosphate receptor 2)
- GPR75 (G protein-coupled receptor 75)
- HYCC2 (hyccin PI4KA lipid kinase complex subunit 2)
- ZNF652 (zinc finger protein 652)
- TTC39A (tetratricopeptide repeat domain 39A)
- NEK9 (NIMA related kinase 9)
- METTL8 (methyltransferase 8, tRNA N3-cytidine)
- PDCL3 (phosducin like 3)
- IRAK4 (interleukin 1 receptor associated kinase 4)
- LIN9 (lin-9 DREAM MuvB core complex component)
- H2BC15 (H2B clustered histone 15)
- KLRD1 (killer cell lectin like receptor D1)
- ALG14 (ALG14 UDP-N-acetylglucosaminyltransferase subunit)
- ENTPD1 (ectonucleoside triphosphate diphosphohydrolase 1)
- FUS (FUS DNA/RNA binding protein)
- POU2F3 (POU class 2 homeobox 3)
- SLC16A4 (solute carrier family 16 member 4)
- CYP1A2 (cytochrome P450 family 1 subfamily A member 2)
- NODAL (nodal growth differentiation factor)
- TSPYL1 (TSPY like 1)
- SNRNP48 (small nuclear ribonucleoprotein U11/U12 subunit 48)
- MYLK3 (myosin light chain kinase 3)
- HAUS3 (HAUS augmin like complex subunit 3)
- SLC1A1 (solute carrier family 1 member 1)
- ZNF556 (zinc finger protein 556)
- CFAP263 (cilia and flagella associated protein 263)
- CASS4 (Cas scaffold protein family member 4)
- TMEM169 (transmembrane protein 169)
- GOSR1 (golgi SNAP receptor complex member 1)
- GK5 (glycerol kinase 5)
- AVPR1A (arginine vasopressin receptor 1A)
- ZFP91 (ZFP91 zinc finger protein, atypical E3 ubiquitin ligase)
- USP1 (ubiquitin specific peptidase 1)
- TAF13 (TATA-box binding protein associated factor 13)
- CD209 (CD209 molecule)
- CDC14B (cell division cycle 14B)
- TBC1D15 (TBC1 domain family member 15)
- ZNF286B (zinc finger protein 286B (pseudogene))
- ACOT2 (acyl-CoA thioesterase 2)
- NADSYN1 (NAD synthetase 1)
- ZNF286A (zinc finger protein 286A)
- ABCF3 (ATP binding cassette subfamily F member 3)
- SLC35E2A (solute carrier family 35 member E2A (pseudogene))
- FUT1 (fucosyltransferase 1 (H blood group))
- CASTOR2 (cytosolic arginine sensor for mTORC1 subunit 2)
- DEFB105B (defensin beta 105B)
- KLHDC8A (kelch domain containing 8A)
- COX18 (cytochrome c oxidase assembly factor COX18)
- HSD17B12 (hydroxysteroid 17-beta dehydrogenase 12)
- SF3A1 (splicing factor 3a subunit 1)
- CCDC134 (coiled-coil domain containing 134)
- RELA (RELA proto-oncogene, NF-kB subunit)
- NIBAN1 (niban apoptosis regulator 1)
- ZNF579 (zinc finger protein 579)
- DNAL1 (dynein axonemal light chain 1)
- DEFB105A (defensin beta 105A)
- SLC25A16 (solute carrier family 25 member 16)
- AGTRAP (angiotensin II receptor associated protein)
- ACACB (acetyl-CoA carboxylase beta)
- TMED4 (transmembrane p24 trafficking protein 4)
- ANKFY1 (ankyrin repeat and FYVE domain containing 1)
- TBC1D24 (TBC1 domain family member 24)
- TACO1 (translational activator of cytochrome c oxidase I)
- UGGT1 (UDP-glucose glycoprotein glucosyltransferase 1)
- TIMELESS (timeless circadian regulator)
- ZNF234 (zinc finger protein 234)
- ZNF610 (zinc finger protein 610)
- REEP3 (receptor accessory protein 3)
- NOL9 (nucleolar protein 9)
- CRKL (CRK like proto-oncogene, adaptor protein)
- SLC6A17 (solute carrier family 6 member 17)
- MCMDC2 (minichromosome maintenance domain containing 2)
- MMAB (metabolism of cobalamin associated B)
- SLC11A2 (solute carrier family 11 member 2)
- TMEM65 (transmembrane protein 65)
- NDUFB5 (NADH:ubiquinone oxidoreductase subunit B5)
- TMEM145 (transmembrane protein 145)
- NRXN3 (neurexin 3)
- RPL27A (ribosomal protein L27a)
- SRPX2 (sushi repeat containing protein X-linked 2)
- RNASEH2B (ribonuclease H2 subunit B)
- TIMM29 (translocase of inner mitochondrial membrane 29)
- HACE1 (HECT domain and ankyrin repeat containing E3 ubiquitin protein ligase 1)
- ABHD17B (abhydrolase domain containing 17B, depalmitoylase)
- TRIM16L (tripartite motif containing 16 like (pseudogene))
- H2AC12 (H2A clustered histone 12)
- OLFML2A (olfactomedin like 2A)
- PTCHD3 (patched domain containing 3 (gene/pseudogene))
- MBD3 (methyl-CpG binding domain protein 3)
- CLMP (CXADR like cell adhesion molecule)
- RBM22 (RNA binding motif protein 22)
- ANKRD42 (ankyrin repeat domain 42)
- B3GALT5 (beta-1,3-galactosyltransferase 5)
- SH2B3 (SH2B adaptor protein 3)
- ANKRD52 (ankyrin repeat domain 52)
- ZC3H12B (zinc finger CCCH-type containing 12B)
- VGLL3 (vestigial like family member 3)
- YIPF4 (Yip1 domain family member 4)
- KLLN (killin, p53 regulated DNA replication inhibitor)
- UTP4 (UTP4 small subunit processome component)
- WNK1 (WNK lysine deficient protein kinase 1)
- ELOVL6 (ELOVL fatty acid elongase 6)
- FAXC (failed axon connections homolog, metaxin like GST domain containing)
- VEGFC (vascular endothelial growth factor C)
- XKR4 (XK related 4)
- AHSA2P (activator of HSP90 ATPase homolog 2, pseudogene)
- CCT4 (chaperonin containing TCP1 subunit 4)
- CCNG1 (cyclin G1)
- CSE1L (chromosome segregation 1 like)
- SIGLEC9 (sialic acid binding Ig like lectin 9)
- EPB41 (erythrocyte membrane protein band 4.1)
- SSR3 (signal sequence receptor subunit 3)
- KNSTRN (kinetochore localized astrin (SPAG5) binding protein)
- SC5D (sterol-C5-desaturase)
- RNF115 (ring finger protein 115)
- NDUFC2 (NADH:ubiquinone oxidoreductase subunit C2)
- BBS5 (Bardet-Biedl syndrome 5)
- TRAPPC2 (trafficking protein particle complex subunit 2)
- TNRC6B (trinucleotide repeat containing adaptor 6B)
- POLA2 (DNA polymerase alpha 2, accessory subunit)
- ZDHHC24 (zDHHC palmitoyltransferase 24)
- NUP42 (nucleoporin 42)
- SNRPD1 (small nuclear ribonucleoprotein D1 polypeptide)
- ZBTB8B (zinc finger and BTB domain containing 8B)
- OTUD7B (OTU deubiquitinase 7B)
- ATG2A (autophagy related 2A)
- POFUT2 (protein O-fucosyltransferase 2)
- OR51E2 (olfactory receptor family 51 subfamily E member 2)
- RAPGEF1 (Rap guanine nucleotide exchange factor 1)
- TXNL1 (thioredoxin like 1)
- SLFN12L (schlafen family member 12 like)

Weak evidence from HITS-CLIP, PMID 24906430 (7):
ANGPT4, GMPR, LANCL3, REXO2, SPRYD4, TANGO2, ZNF543

Weak evidence from HITS-CLIP, PMID 27418678 (13):
- ABCB7 (ATP binding cassette subfamily B member 7)
- COX6B1 (cytochrome c oxidase subunit 6B1)
- HSBP1 (heat shock factor binding protein 1)
- KLHL11 (kelch like family member 11)
- LCOR (ligand dependent nuclear receptor corepressor)
- OR7D2 (olfactory receptor family 7 subfamily D member 2)
- OTULIN (OTU deubiquitinase with linear linkage specificity)
- SFN (stratifin)
- SLC25A53 (solute carrier family 25 member 53)
- SSBP2 (single stranded DNA binding protein 2)
- TRMT2B (tRNA methyltransferase 2B)
- UBC (ubiquitin C)
- ZNF730 (zinc finger protein 730)

Weak evidence from PAR-CLIP, PMID 20371350 (6):
DDX20 FEM1A HNRNPL KLHL28 RADIL ZNF277

Weak evidence from PAR-CLIP, PMID 21572407 (62):
CEP104, ZNF43, SERPING1, TIMM8A, GTF2B, ORC1, SSH3, APOC3, PIGR, LETM1, DNAH10OS, ERCC1, SELENOI, ZNF460, ANAPC13, WDR12, PTGR3, LIMD1, SSH2, VWA7, RAB3D, IKZF3, POLR3K, NPY4R, ZNF331,
PDE12, C3, ZNF417, AGBL5, ZNF766, ZBTB44, PTK6, WDR13, AEN, SMU1, GABPB1, TAF11, PRRG4, SLC71A3P, PAICS, HS3ST1, ZNF75A, TBCCD1, KLHL27, MRPS10, XRCC2, SALL1, PON1, ARHGAP11A, SYNJ2BP,
TFDP2, EMC1, SLC35E1, SMARCA5, SSTR2, ATP8B3, ZNF695, RPS15A, TOR1AIP1, ALOX15, SLC24A4, UTP6

Weak evidence from PAR-CLIP, PMID 22012620 (8):
- APOBEC3D (apolipoprotein B mRNA editing enzyme catalytic subunit 3D)
- ATF3 (activating transcription factor 3)
- FJX1 (four-jointed box kinase 1)
- GIMAP6 (GTPase, IMAP family member 6)
- GJD2 (gap junction protein delta 2)
- N4BP1 (NEDD4 binding protein 1)
- PRMT7 (protein arginine methyltransferase 7)
- SLC12A7 (solute carrier family 12 member 7)

Weak evidence from PAR-CLIP, PMID 22100165 (1):
- SMCR8 (SMCR8-C9orf72 complex subunit)

Weak evidence from PAR-CLIP, PMID 22291592 (5):
- SRGAP2 (SLIT-ROBO Rho GTPase activating protein 2)
- EBI3 (Epstein-Barr virus induced 3)
- GINS2 (GINS complex subunit 2)
- TXNDC16 (thioredoxin domain containing 16)
- MATCAP2 (microtubule associated tyrosine carboxypeptidase 2)

Weak evidence from PAR-CLIP, PMID 23446348 (11):
- STAMBPL1 (STAM binding protein like 1)
- MNX1 (motor neuron and pancreas homeobox 1)
- MAGI3 (membrane associated guanylate kinase, WW and PDZ domain containing 3)
- ARPIN-AP3S2 (ARPIN-AP3S2 readthrough)
- TFPI (tissue factor pathway inhibitor)
- UGDH (UDP-glucose 6-dehydrogenase)
- CRLF3 (cytokine receptor like factor 3)
- GATA6 (GATA binding protein 6)
- HMX2 (H6 family homeobox 2)
- DMKN (dermokine)
- AP3S2 (adaptor related protein complex 3 subunit sigma 2)

Weak evidence from PAR-CLIP, PMID 23592263 (22):
AVL9, BMP3, CDC42SE1, DGS2, HES4, HES7, LYRM4, MAPK1, MRPS17, NFIC, NR3C1, NUFIP2, PFAS, PPM1F, PTCD3, S1PR3, SGK1, SLC9A7, SMG1, STMP1, TEAD1, TMEM239

Weak evidence from PAR-CLIP, PMID 23708386 (2):
RELT, PAQR7

Weak evidence from PAR-CLIP, PMID 26701625 (32):
- ADD1 (adducin 1)
- AMD1 (adenosylmethionine decarboxylase 1)
- ATG12 (autophagy related 12)
- CAPN5 (calpain 5)
- CBS (cystathionine beta-synthase)
- CCNB1 (cyclin B1)
- CHST1 (carbohydrate sulfotransferase 1)
- DHTKD1 (dehydrogenase E1 and transketolase domain containing 1)
- ENPP1 (ectonucleotide pyrophosphatase/phosphodiesterase 1)
- FZR1 (fizzy and cell division cycle 20 related 1)
- GM2A (ganglioside GM2 activator)
- HIF1AN (hypoxia inducible factor 1 subunit alpha inhibitor)
- KMT2D (lysine methyltransferase 2D)
- LMNB2 (lamin B2)
- METTL2B (methyltransferase 2B, tRNA N3-cytidine)
- MON2 (MON2 regulator of endosome-to-Golgi trafficking)
- MTX3 (metaxin 3)
- NIBAN2 (niban apoptosis regulator 2)
- ODAPH (odontogenesis associated phosphoprotein)
- PANK3 (pantothenate kinase 3)
- PCNP (PEST proteolytic signal containing nuclear protein)
- PSMG4 (proteasome assembly chaperone 4)
- RNF187 (ring finger protein 187)
- SEPHS1 (selenophosphate synthetase 1)
- SLC7A5 (solute carrier family 7 member 5)
- SMIM15 (small integral membrane protein 15)
- STK10 (serine/threonine kinase 10)
- TIRAP (TIR domain containing adaptor protein)
- TMEM120B (transmembrane protein 120B)
- UBALD2 (UBA like domain containing 2)
- ZNF317 (zinc finger protein 317)
- ZNF835 (zinc finger protein 835)

Weak evidence from PAR-CLIP, PMID 27292025 (100):
AQP6, ARFGEF1, ARL5A, ARSL, BROX, BTLA, C6orf141, CAD, CARD6, CCDC8, CCL16, CDCP1, CYP4F3, DDX52, DFFB, DNAJC22, DSEL, EEF2K, EIF5A2, ELAPOR1, EVC, FAM117B, FBXO47, FCRL2, FHL2,
FOXJ3, FOXL2NB, GAN, GJC1, GLB1L3, HERPUD1, HTR5A-AS1, IFT54, IL17RB, IMP4, IMPACT, IRAK1BP1, IRAK2, KIF5B, KLF10, LAMC3, LPIN3, LSM4, MARCHF6, ME2, MED29, MRM3, MSMO1, MTHFD1, MYDGF,
NME1-NME2, OCIAD2, ORC6, PAPLN, PCBD2, PDF, PLEKHG2, PPM1K, PRND, PXMP4, QPCT, QPCTL, RAB22A, RASSF9, RBM43, RETREG3, RHNO1, RHPN2, RPL23, RPL7L1, SACK1F, SALL4, SASH1, SHOC2, SLC30A4,
SMTNL2, SPC24, SPNS3, SRSF7, STEAP2, STK32A, TATDN3, TERF2, THOC5, TLCD2, TMEM170A, TNPO1, TRNP1, TRPV1, TSPEAR-AS2, VHL, VHLL, VPS53, WT1, ZNF157, ZNF451, ZNF555, ZNF641, ZNF716, ZNF844
